Source: MetaCyc pathway diagram

Processes:
1. H2O + NAD+ + an aldehyde => 2 H+ + a carboxylate + NADH
   catalysed by: aldehyde dehydrogenase; potassium-activated aldehyde dehydrogenase, mitochondrial [mitochondrial matrix] (needs or is activated by K+ [mitochondrial matrix]); AlkH; ALDHI; Ald; fatty aldehyde dehydrogenase [peroxisomal membrane]; 4-trimethylaminobutyraldehyde dehydrogenase; aldehyde dehydrogenase, mitochondrial [mitochondrial matrix] (needs or is activated by K+ [mitochondrial matrix])
2. NAD+ + ATP => NADP+ + H+ + ADP
   catalysed by: NAD kinase; NadK (needs or is activated by Mg2+) (inhibited by NADPH, NADH); YPL188W; NADH kinase / NAD kinase; NAD kinase (inhibited by trifluoperazine, EDTA); YEL041W (needs or is activated by Mn2+, Co2+, Ca2+, Mg2+) (inhibited by Cu2+, Fe2+, Zn2+, Li+, mercuric chloride, Na+); YJR049C (needs or is activated by Mg2+, Zn2+, Mn2+) (inhibited by p-chloromercuribenzoate, mercuric chloride, NADPH)
3. ATP + NADH => NADPH + H+ + ADP
   catalysed by: NADH kinase (inhibited by p-chloromercuribenzoate); YEL041W (needs or is activated by Mn2+, Co2+, Mg2+, Ca2+) (inhibited by Cu2+, Fe2+, Zn2+, Na+, mercuric chloride, Li+); NADH kinase / NAD kinase; YJR049C (needs or is activated by Mg2+, Mn2+, Zn2+) (inhibited by p-chloromercuribenzoate, mercuric chloride, NADPH); YPL188W
4. NADP+ + H2O + an aldehyde => 2 H+ + NADPH + a carboxylate
   catalysed by: potassium-activated aldehyde dehydrogenase, mitochondrial [mitochondrial matrix]; aldehyde dehydrogenase, mitochondrial [mitochondrial matrix]; magnesium-activated aldehyde dehydrogenase, cytosolic (needs or is activated by Mg2+)
5. H+ + UQ + NADH => NAD+ + UQH2
   catalysed by: YDL085W [mitochondrial inner membrane]; Ndh [plasma membrane]; YMR145C [mitochondrial inner membrane]; NADH:ubiquinone oxidoreductase (internal) (inhibited by flavone [mitochondrial inner membrane], AMP [mitochondrial inner membrane])

The pathway described above is: mitochondrial NADPH production (yeast)

Identifier: PWY-7269
